MNXR102851: Phosphatidylinositol phospholipase C

Reaction: Phosphatidylinositol (homo sapiens) + H2O = 1D-myo-inositol 1-phosphate + Diacylglycerol (homo sapiens)
Not balanced or not checked.
Compounds:
- Phosphatidylinositol (homo sapiens) (MNXM1104079; biggM:pail_hs), C11H16O13P*2, charge -1, SMILES [*]C(=O)OC[C@H](COP(=O)([O-])O[C@@H]1[C@H](O)[C@H](O)[C@@H](O)[C@H](O)[C@H]1O)OC([*])=O
- H2O (WATER; mnx:WATER), H2O, charge 0, SMILES [H]O[H]
- 1D-myo-inositol 1-phosphate (MNXM1364687; chebi:58433), C6H11O9P, charge -2, SMILES O=P([O-])([O-])O[C@@H]1[C@H](O)[C@H](O)[C@@H](O)[C@H](O)[C@H]1O
- Diacylglycerol (homo sapiens) (MNXM738565; biggM:dag_hs), C47H68O5, charge 0, SMILES CCC=CC/C=C\C/C=C\C/C=C\C/C=C\CC=CCCC(=O)OC[C@H](CO)OC(=O)CC/C=C\C/C=C\C/C=C\C/C=C\C/C=C\C/C=C\CC

The same reaction in each source database:
- BiGG PIPLC (Phosphatidylinositol phospholipase C): H+ + 1D-myo-Inositol 1-phosphate + Diacylglycerol (homo sapiens) = H2O H2O + Phosphatidylinositol (homo sapiens)
- BiGG PIPLCn (Phosphatidylinositol phospholipase C, nucleus): H+ + Diacylglycerol (homo sapiens) + 1D-myo-Inositol 1-phosphate = H2O H2O + Phosphatidylinositol (homo sapiens)
